Ptcra (MGI:MGI:104857)
GO-CAM causal activity model. Organism: Mus musculus.

Annotated activities:
- Ptcra acts causally upstream of or within negative regulation of thymocyte apoptotic process [PMID 15728238]